Neutral lipid storage disease with myopathy
KEGG disease H01297
Category: Inherited metabolic disorder

Neutral lipid storage disease with myopathy (NLSDM) comprises a heterogeneous group of autosomal recessive disorders characterized by systemic accumulation of triglycerides in cytoplasmic droplets. Neutral lipid storage disease with myopathy is the subgroup of NLSDM, characterized by mild myopathy, absence of ichthyosis and mutations in adipose triglyceride lipase (PNPLA2).

Genes
* PNPLA2 (patatin like domain 2, triacylglycerol lipase)

Pathways
* Regulation of lipolysis in adipocytes (hsa04923)
* Glycerolipid metabolism (hsa00561)

Classification
* Human diseases in ICD-11 classification > 05 Endocrine, nutritional or metabolic diseases > Metabolic disorders > Inborn errors of metabolism > 5C52  Inborn errors of lipid metabolism

Comment
* Dorfman-Chanarin syndrome [DS:H00736] is defined as an NLSD with ichthyosis.

Cross-references
* ICD-11: 5C52.2
* MeSH: C565192
* OMIM: 610717

References
* Fischer J et al. The gene encoding adipose triglyceride lipase (PNPLA2) is mutated in neutral lipid storage disease with myopathy. Nat Genet 39:28-30 (2007) PMID:17187067 [PNPLA2]
